Histiocytoses converge through common pathways
Histiocytoses converge through common pathways. Elaine S. Jaffe, et al. Blood. 2022 Jan 13;139(2):157-159. PMC8759529, F1

The histiocytoses show variation in clinical and pathologic features, but the molecular alterations that drive the neoplastic process typically converge on common signaling pathways. The same pathway is targeted in primary and secondary H/DC sarcomas, which typically show more marked cytologic atypia. The presence of specific inhibitors that can target components of the pathway has led to advances in clinical management and improved prognosis in neoplasms of the histiocytic and dendritic cell lineages. The figure has been adapted from Figure 1 in the article by Kemps et al that begins on page 256.

Candidate Homo sapiens genes, from OCR of the figure and alias matching: ALK, MTOR, CBL, PTPN11, CCND1
